Possible Homo sapiens genes, matched automatically to the figure's text: CRP, IRS1, IRS2

Caption: Mechanisms of Adipose Tissue Inflammation and Insulin Resistance Mediated by TLR4 Activation and Adipokines. Adipose tissue in obesity secretes pro-inflammatory cytokines (eg, TNF-α, IL-6, IL-1β) and adipokines (eg, leptin, resistin, chemerin), which activate Toll-like receptor 4 (TLR4) signaling. TLR4 is also activated by damage-associated molecular patterns (DAMPs), hypoxia-inducible factor 1α (HIF-1α), and excess free fatty acids (FFAs), leading to downstream activation of JNK1 and IκB kinase β (IKKβ). This signaling pathway activates nuclear factor kappa B (NF-κB) in immune cells, inducing pro-inflammatory cytokine synthesis. Simultaneously, reactive oxygen species (ROS) generated by these processes amplify the inflammatory response. Chronic inflammation interferes with insulin receptor signaling by suppressing IRS1/IRS2 via the induction of suppressor of cytokine signaling (SOCS) proteins. This disruption inhibits the PI3K/Akt pathway, impairing GLUT-1 translocation and glucose uptake. These processes collectively contribute to immune cell activation, proliferation, ROS production, and inflammation, exacerbating insulin resistance and metabolic dysfunction. Created in BioRender. Berbudi, (A) (2024) https://BioRender.com/p64z950
Paper: Interplay Between Insulin Resistance and Immune Dysregulation in Type 2 Diabetes Mellitus: Implications for Therapeutic Interventions. Afiat Berbudi, et al. Immunotargets Ther. 2025;14(NA). PMC11974557, F1
Pathway figure: Adipose Tissue Inflammation and Insulin Resistance Mediated by TLR4 Activation and Adipokines
